MNXR157494: Glycerol-3-phosphate: acyl-coa acyltransferase C16:1(9Z)

Reaction: (9Z)-hexadecenoyl-CoA (MNXM1364251) + sn-glycerol 3-phosphate (MNXM66) = CoA (MNXM727276) + 1-hexadec-9-enoyl-sn-glycerol 3-phosphate (MNXM91047)
Not balanced or not checked.
Compounds:
- (9Z)-hexadecenoyl-CoA (MNXM1364251; chebi:61540), C37H60N7O17P3S, charge -4, SMILES CCCCCC/C=C\CCCCCCCC(=O)SCCNC(=O)CCNC(=O)[C@H](O)C(C)(C)COP(=O)([O-])OP(=O)([O-])OC[C@H]1O[C@@H](N2C=NC3=C2N=CN=C3N)[C@H](O)[C@@H]1OP(=O)([O-])[O-]
- sn-glycerol 3-phosphate (MNXM66; chebi:57597), C3H7O6P, charge -2, SMILES O=P([O-])([O-])OC[C@H](O)CO
- CoA (MNXM727276; chebi:57287), C21H32N7O16P3S, charge -4, SMILES CC(C)(COP(=O)([O-])OP(=O)([O-])OC[C@H]1O[C@@H](N2C=NC3=C2N=CN=C3N)[C@H](O)[C@@H]1OP(=O)([O-])[O-])[C@@H](O)C(=O)NCCC(=O)NCCS
- 1-hexadec-9-enoyl-sn-glycerol 3-phosphate (MNXM91047; biggM:1hdec9eg3p)

The same reaction in each source database:
- BiGG G3PAT1619Z_c (Glycerol-3-phosphate: acyl-coa acyltransferase C16:1(9Z)): 1-hexadec-9-enoyl-sn-glycerol 3-phosphate + Coenzyme A = Glycerol 3-phosphate + Hexadecenoyl-CoA (n-C16:1CoA)
